EDEM2 (ER degradation enhancer, mannosidase alpha-like 2)
Signalling relations curated in SPIKE. Organism: Homo sapiens.

- Interacts with: RPS3A (IP) [PMID 16169070]